texapon TH
Homo sapiens, Comparative Toxicogenomics Database, MeSH C044721

Interactions in context:
- texapon TH inhibits the reaction [IYD protein results in increased metabolism of Monoiodotyrosine] (PMID 33352258)
